MNXR174588: Mg2+-ATPase

Reaction: H(+) [side 1] + ADP [side 1] + 1-octadecanoyl-2-(9Z)-octadecenoyl-sn-glycero-3-phospho-1D-myo-inositol [side 2] + phosphate [side 1] = ATP [side 1] + 1-octadecanoyl-2-(9Z)-octadecenoyl-sn-glycero-3-phospho-1D-myo-inositol [side 1] + H2O [side 1]
Mass and charge balanced. Transport between compartments.
EC numbers: 3.6.3.1 (Transferred entry: 7.6.2.1)

The same reaction in each source database:
- ModelSEED rxn18261 (Mg2+-ATPase; 3.6.3.1-RXN.ce.metaexp.CPD-8324_CPD-8324; ATP phosphohydrolase (phospholipid-flipping); aminophospholipid-transporting ATPase; flippase; phospholipid-translocating ATPase): H2O [inside] + ATP [inside] + 1-18:0-2-18:1-phosphatidylinositol [inside] = ADP [inside] + Phosphate [inside] + H+ [inside] + 1-18:0-2-18:1-phosphatidylinositol [outside]
